Pathway figure: Proposed Model of PI3KA Resistance in SGK1-Expressing CellsPIK3CA-mutant breast tumors depend on the PI3K pathway, which mainly signals through AKT
Paper: PDK1-SGK1 Signaling Sustains AKT-Independent mTORC1 Activation and Confers Resistance to PI3Kα Inhibition. Pau Castel, et al. Cancer Cell. 2016 Aug 8;30(2):229-242. PMC4982440, F6
Possible Homo sapiens genes, matched automatically to the figure's text: SGK1, PDK1, TSC2, RHEB

Caption: Proposed Model of PI3Kα Resistance in SGK1-Expressing CellsPIK3CA-mutant breast tumors depend on the PI3K pathway, which mainly signals through AKT. AKT phosphorylates and inhibits FOXO3 and TSC2, promoting mTORC1 activity and tumor progression (left panel). In the presence of PI3Kα inhibitors, PIP3 levels in the plasma membrane are negligible and AKT cannot be activated. High SGK1 cells become resistant to PI3Kα inhibitors, as SGK1 is not fully inhibited in the presence of these therapies, supporting FOXO3 and TSC2 phosphorylation, which promotes mTORC1 activity and tumor progression (middle panel). When SGK1 expressing cells are treated with PI3Kα and PDK1 inhibitors, both AKT and SGK1 are inhibited, inducing tumor regression as a result of FOXO3 activation and mTORC1 inhibition (right panel).
